RHEA:77123: multiple inositol-polyphosphate phosphatase

Enzyme classification: EC 3.1.3.62, multiple inositol-polyphosphate phosphatase
Equation: 1D-myo-inositol 1,2,3,6-tetrakisphosphate + H2O = 1D-myo-inositol 1,2,3-trisphosphate + phosphate
Participants:
- 1D-myo-inositol 1,2,3,6-tetrakisphosphate [1D-myo-inositol 1,2,3,6-tetrakisphosphate(8−)]: CHEBI:195534; formula C6H8O18P4, charge -8; SMILES O=P([O-])([O-])O[C@@H]1[C@H](OP(=O)([O-])[O-])[C@H](OP(=O)([O-])[O-])[C@@H](O)[C@H](O)[C@H]1OP(=O)([O-])[O-]
- H2O [water]: CHEBI:15377; formula H2O, charge 0; SMILES O
- 1D-myo-inositol 1,2,3-trisphosphate [1D-myo-inositol 1,2,3-trisphosphate(6−)]: CHEBI:195536; formula C6H9O15P3, charge -6; SMILES O=P([O-])([O-])O[C@@H]1[C@H](OP(=O)([O-])[O-])[C@@H](O)[C@H](O)[C@@H](O)[C@@H]1OP(=O)([O-])[O-]
- phosphate [hydrogenphosphate]: CHEBI:43474; formula HO4P, charge -2; SMILES O=P([O-])([O-])O
Reaction SMILES (left to right): O=P([O-])([O-])O[C@@H]1[C@H](OP(=O)([O-])[O-])[C@H](OP(=O)([O-])[O-])[C@@H](O)[C@H](O)[C@H]1OP(=O)([O-])[O-].[H]O[H]>>O=P([O-])([O-])O[C@@H]1[C@H](OP(=O)([O-])[O-])[C@@H](O)[C@H](O)[C@@H](O)[C@@H]1OP(=O)([O-])[O-].O=P([O-])([O-])O
Status: approved, chemically balanced.
Cross-references: MetaCyc RXN-7248

Enzymes curated in Swiss-Prot (5 proteins, 5 organisms):
- Homo sapiens (Human): MINPP1, Multiple inositol polyphosphate phosphatase 1 (Q9UNW1; physiological direction left-to-right; experimental; PMID:36589890)
- Gallus gallus (Chicken): MINPP1, Multiple inositol polyphosphate phosphatase 1 (F1NPQ2; physiological direction left-to-right; by similarity)
- Mus musculus (Mouse): Minpp1, Multiple inositol polyphosphate phosphatase 1 (Q9Z2L6; physiological direction left-to-right; by similarity)
- Pongo abelii (Sumatran orangutan) (Pongo pygmaeus abelii): MINPP1, Multiple inositol polyphosphate phosphatase 1 (Q5R890; physiological direction left-to-right; by similarity)
- Rattus norvegicus (Rat): Minpp1, Multiple inositol polyphosphate phosphatase 1 (O35217; physiological direction left-to-right; by similarity)

Literature: PMID:36589890
